References for The Endomembrane protein-70 (EMP70) Family (TC 8.A.68)

Benghezal, M., S. Cornillon, L. Gebbie, L. Alibaud, F. Brückert, F. Letourneur, and P. Cosson. (2003). Synergistic control of cellular adhesion by transmembrane 9 proteins. Mol. Biol. Cell 14: 2890-2899.
Bergeret, E., J. Perrin, M. Williams, D. Grunwald, E. Engel, D. Thevenon, E. Taillebourg, F. Bruckert, P. Cosson, and M.O. Fauvarque. (2008). TM9SF4 is required for Drosophila cellular immunity via cell adhesion and phagocytosis. J Cell Sci 121: 3325-3334.
Bonache, S., F. Algaba, E. Franco, L. Bassas, and S. Larriba. (2014). Altered gene expression signature of early stages of the germ line supports the pre-meiotic origin of human spermatogenic failure. Andrology 2: 596-606.
Chen, L.J., N.N. Zhang, C.X. Zhou, Z.X. Yang, Y.R. Li, T. Zhang, C.R. Li, X. Wang, Y. Wang, Z.B. Wang, Z.R. Xia, Z.B. Wang, C.L. Zhang, Y.C. Guan, Q.Y. Sun, and D. Zhang. (2021). Gm364 coordinates MIB2/DLL3/Notch2 to regulate female fertility through AKT activation. Cell Death Differ. [Epub: Ahead of Print]
Gao, C., C.K. Yu, S. Qu, M.W. San, K.Y. Li, S.W. Lo, and L. Jiang. (2012). The Golgi-localized Arabidopsis endomembrane protein12 contains both endoplasmic reticulum export and Golgi retention signals at its C terminus. Plant Cell 24: 2086-2104.
He, P., Z. Peng, Y. Luo, L. Wang, P. Yu, W. Deng, Y. An, T. Shi, and D. Ma. (2009). High-throughput functional screening for autophagy-related genes and identification of TM9SF1 as an autophagosome-inducing gene. Autophagy 5: 52-60.
Hegelund, J.N., T.P. Jahn, L. Baekgaard, M.G. Palmgren, and J.K. Schjoerring. (2010). Transmembrane nine proteins in yeast and Arabidopsis affect cellular metal contents without changing vacuolar morphology. Physiol Plant 140: 355-367.
Li, H., C. Li, X. Liu, and Z. Yang. (2022). A Golgi-Located Transmembrane Nine Protein Gene TMN11 Functions in Manganese/Cadmium Homeostasis and Regulates Growth and Seed Development in Rice. Int J Mol Sci 23:.
Lozupone, F., M. Borghi, F. Marzoli, T. Azzarito, P. Matarrese, E. Iessi, G. Venturi, S. Meschini, A. Canitano, R. Bona, A. Cara, and S. Fais. (2015). TM9SF4 is a novel V-ATPase-interacting protein that modulates tumor pH alterations associated with drug resistance and invasiveness of colon cancer cells. Oncogene 34: 5163-5174.
Lozupone, F., M. Perdicchio, D. Brambilla, M. Borghi, S. Meschini, S. Barca, M.L. Marino, M. Logozzi, C. Federici, E. Iessi, A. de Milito, and S. Fais. (2009). The human homologue of Dictyostelium discoideum phg1A is expressed by human metastatic melanoma cells. EMBO Rep 10: 1348-1354.
Paolillo, R., I. Spinello, M.T. Quaranta, L. Pasquini, E. Pelosi, F. Lo Coco, U. Testa, and C. Labbaye. (2015). Human TM9SF4 Is a New Gene Down-Regulated by Hypoxia and Involved in Cell Adhesion of Leukemic Cells. PLoS One 10: e0126968.
Perrin, J., M. Le Coadic, A. Vernay, M. Dias, N. Gopaldass, H. Ouertatani-Sakouhi, and P. Cosson. (2015). TM9 family proteins control surface targeting of glycine-rich transmembrane domains. J Cell Sci 128: 2269-2277.
Pruvot, B., V. Laurens, F. Salvadori, E. Solary, L. Pichon, and J. Chluba. (2010). Comparative analysis of nonaspanin protein sequences and expression studies in zebrafish. Immunogenetics 62: 681-699.
Schimmöller, F., E. Díaz, B. Mühlbauer, and S.R. Pfeffer. (1998). Characterization of a 76 kDa endosomal, multispanning membrane protein that is highly conserved throughout evolution. Gene 216: 311-318.
Vernay, A., O. Lamrabet, J. Perrin, and P. Cosson. (2018). TM9SF4 levels determine sorting of transmembrane domains in the early secretory pathway. J Cell Sci 131:.